Scheme of the LNB/GNB pathway in B
Identification of N-Acetylhexosamine 1-Kinase in the Complete Lacto-N-Biose I/Galacto-N-Biose Metabolic Pathway in Bifidobacterium longum . Mamoru Nishimoto, et al. Appl Environ Microbiol. 2007 Oct;73(20):6444-6449. PMC2075035, F4

Scheme of the LNB/GNB pathway in B. longum. Solid arrow, reaction catalyzed by an enzyme encoded in the operon; dashed arrow, reaction catalyzed by an enzyme not encoded in the operon.

Candidate Homo sapiens genes, from OCR of the figure and alias matching: GAL, GALT, GLC1P, GALE
